decamethonium
Homo sapiens, Comparative Toxicogenomics Database, MeSH C033019

Decamethonium results in decreased activity of protein:
- BCHE (PMID 31173753)

Interactions in context:
- Carbachol inhibits the reaction [decamethonium binds to and results in decreased activity of [CHRNA4 protein binds to CHRNB2 protein]] (PMID 14645658)
- decamethonium binds to and results in decreased activity of [CHRNA4 protein binds to CHRNB2 protein] (PMID 14645658)
- decamethonium inhibits the reaction [epibatidine binds to [CHRNA4 protein binds to CHRNB2 protein]] (PMID 14645658)
- decamethonium results in decreased activity of [CHRNA4 protein binds to CHRNB2 protein] (PMID 14645658)

Effects on cell and tissue processes:
- decamethonium inhibits the reaction [Nicotine inhibits the reaction [Methadone results in increased apoptotic process]], in Lung, Tumor Cells, Cultured (PMID 7848904)
- decamethonium inhibits the reaction [Nicotine inhibits the reaction [Morphine results in increased apoptotic process]], in Lung, Tumor Cells, Cultured (PMID 7848904)
